CPLX4
Organism: Homo sapiens

Complexes listed under this subunit:
- SNARE complex (Snap25, Stx1a,3, Vamp2, Cplx1, Cplx3, Cplx4): CPLX4, CPLX3, LMAN1L [Compleat; PMID 15911881]